# NAD
Organism: Homo sapiens

Receptors in cell-cell communication lists:
1. TRPM2 (Transient receptor potential cation channel subfamily M member 2): listed by MEBOCOST, MetaLinksDB; metabolite receptor; metabolite activation
2. P2RY11 (P2Y purinoceptor 11): listed by MetaLinksDB; metabolite activation